MNXR102250: Steroid 11-beta-hydroxylase

Reaction: H(+) (MNXM1) + 21-hydroxyprogesterone (MNXM730534) + O2 (MNXM735438) + NADPH (MNXM738702) = NADP(+) (MNXM5) + corticosterone (MNXM730568) + H2O (WATER)
Mass and charge balanced.
EC numbers: 1.14.15.4 (steroid 11beta-monooxygenase)

The same reaction in each source database:
- BiGG P45011B11m (Steroid 11-beta-hydroxylase): H2O H2O + Nicotinamide adenine dinucleotide phosphate + Corticosterone = H+ + Nicotinamide adenine dinucleotide phosphate - reduced + O2 O2 + 11-Deoxycorticosterone
- ModelSEED rxn26988 (11-deoxycorticosterone hydroxylase; RXN66-359.c): NADPH + O2 + H+ + DOC = H2O + NADP + Corticosterone
- VMH P45011B11m: 11-deoxycorticosterone + O2 + h + Nicotinamide adenine dinucleotide phosphate - reduced => Water + Nicotinamide adenine dinucleotide phosphate + corticosterone
